Enzyme: L-erythrulose 1-kinase
EC 2.7.1.209
Class: Transferases > Transferring phosphorus-containing groups > Phosphotransferases with an alcohol group as acceptor
Systematic name: ATP:L-erythrulose 1-phosphotransferase
Also called: lerK (gene name); L-erythrulose 1-kinase [incorrect]

[Reaction]
* ATP + L-erythrulose = ADP + L-erythrulose 1-phosphate

[Reactions in KEGG]
* ATP + L-Erythrulose <=> ADP + Erythrulose 1-phosphate (R11460)

[Substrates]
* ATP; L-erythrulose

[Products]
* ADP; L-erythrulose 1-phosphate

[Comment]
* The enzyme, characterized from the bacterium Mycobacterium smegmatis, participates in the degradation of L-threitol.

[Orthologs]
* L-erythrulose 1-kinase (lerK, K20901)

[History]
* EC 2.7.1.209 created 2016, modified 2018

[References]
* Huang H et al. A General Strategy for the Discovery of Metabolic Pathways: d-Threitol, l-Threitol, and Erythritol Utilization in Mycobacterium smegmatis. J Am Chem Soc 137:14570-3 (2015) PMID:26560079
* Huang H et al. Correction to "A General Strategy for the Discovery of Metabolic Pathways: D-Threitol, L-Threitol, and Erythritol Utilization in Mycobacterium smegmatis". J Am Chem Soc 138:4267 (2016) PMID:26978037
